NKX6-2 (Homo sapiens): relations recorded in Comparative Toxicogenomics Database

NKX6-2 is affected by 17beta-estradiol [PMID 22574217]; amosite asbestos [PMID 29626692]; benzo[a]pyrene [PMID 27901495]; butanal [PMID 26079696]; crocidolite asbestos [PMID 29626692]; gold molecular entity [PMID 34973136]; iron dichloride [PMID 35984750]; poly(amido amine) [PMID 23806026]; silicon dioxide [PMID 23806026]; triclosan [PMID 30510588]; valproic acid [PMID 29154799].